Cod Liver Oil
Sus scrofa, Comparative Toxicogenomics Database, MeSH D003060

Cod Liver Oil results in increased expression of mRNA:
- CYP1A1, FTL, HSD17B1 (PMID 26055946)

Cod Liver Oil results in decreased expression of mRNA:
- CYP19A1 (PMID 26055946)

Cod Liver Oil affects the activity of protein:
- LHB (PMID 26055946)

Interactions in context:
- Cod Liver Oil inhibits the reaction [LHB protein results in increased secretion of Estradiol] (PMID 26055946)
- Cod Liver Oil inhibits the reaction [LHB protein results in increased secretion of Testosterone] (PMID 26055946)

Effects on cell and tissue processes:
- Cod Liver Oil affects androgen metabolic process, in Leydig Cells, Cells, Cultured (PMID 26055946)
- [Cod Liver Oil affects androgen metabolic process] which results in increased abundance of Testosterone, in Leydig Cells, Cells, Cultured (PMID 26055946)
- Cod Liver Oil affects estrogen metabolic process, in Leydig Cells, Cells, Cultured (PMID 26055946)
- [Cod Liver Oil affects estrogen metabolic process] which results in increased abundance of Estradiol, in Leydig Cells, Cells, Cultured (PMID 26055946)
